non-pathway related (BRENDA pathway; reactions matched in BKMS-react)

1. NADPH + H+ + 2 quinone = NADP+ + 2 semiquinone
   enzyme: NADPH dehydrogenase (quinone) (EC 1.6.5.10) [Homo sapiens CBR3, CBR4; Mus musculus Cbr3, Cbr4; Escherichia coli K-12 mdaB, nfsA]; NAD(P)H dehydrogenase (quinone) (EC 1.6.5.2) [Homo sapiens NQO1; Mus musculus Nqo1; Escherichia coli K-12 chrR, kefF, kefG, nfsB, wrbA, qorB; Arabidopsis thaliana FQR1, At4g27270, At4g36750, At5g58800, NQR]; NADPH:quinone reductase (EC 1.6.5.5) [Homo sapiens TP53I3, CRYZ, VAT1L, VAT1; Mus musculus Cryz, Vat1l, Vat1; Saccharomyces cerevisiae S288C ZTA1; Escherichia coli K-12 qorA]; p-benzoquinone reductase (NADPH) (EC 1.6.5.6); azobenzene reductase (EC 1.7.1.6); thioredoxin-disulfide reductase (EC 1.8.1.9) [Homo sapiens SELENOT, TXNRD1, TXNRD2, TXNRD3; Mus musculus Selenot, Txnrd1, Txnrd2, Txnrd3; Saccharomyces cerevisiae S288C TRR1, TRR2; Escherichia coli K-12 trxB; Arabidopsis thaliana NTR1, NTR2, NTRC; Bacillus subtilis subsp. subtilis str. 168 trxB]; nicotine blue oxidoreductase (EC 1.1.1.328); 3alpha-hydroxysteroid 3-dehydrogenase (Si-specific) (EC 1.1.1.50)
   note: natural substrates
   ids: KEGG R02364,R05244,R07359; MetaCyc 1.6.5.6-RXN,QOR-RXN,RXN0-7385,RXN0-7386; SABIO-RK 4853; BRENDA BR1346,BR36985
2. a carboxylic ester + H2O = an alcohol + a carboxylate
   enzyme: carboxylesterase (EC 3.1.1.1) [Homo sapiens CES1, CES2, CES3, CES5A, OVCA2; Mus musculus Ces1c, Ces1d, Ces1e, Ces1f, Ces1, Ces3a, Ces3b, Ces5a, Ovca2; Escherichia coli K-12 frsA; Arabidopsis thaliana CXE11, CXE12, CXE13, CXE16, CXE17, CXE18, CXE1, CXE20, CXE2, CXE3, CXE4, CXE5; Bacillus subtilis subsp. subtilis str. 168 est, nap, ybfK]
   note: general reaction; natural substrates
   ids: KEGG R00630; MetaCyc CARBOXYLESTERASE-RXN; SABIO-RK 1018; BRENDA BR19206
3. triphosphate + H2O = diphosphate + phosphate
   enzyme: exopolyphosphatase (EC 3.6.1.11) [Saccharomyces cerevisiae S288C PPN1, PPX1; Escherichia coli K-12 ppx, surE]; adenosine-tetraphosphatase (EC 3.6.1.14) [Homo sapiens PRUNE1; Mus musculus Prune1]; triphosphatase (EC 3.6.1.25) [Homo sapiens PRUNE1; Mus musculus Prune1; Escherichia coli K-12 ygiF; Arabidopsis thaliana TTM3]; thiamine-triphosphatase (EC 3.6.1.28) [Homo sapiens THTPA; Mus musculus Thtpa]; methionine adenosyltransferase (EC 2.5.1.6) [Homo sapiens MAT1A, MAT2A; Mus musculus Mat1a, Mat2a; Saccharomyces cerevisiae S288C SAM1, SAM2; Escherichia coli K-12 metK; Arabidopsis thaliana SAM1, SAM2, METK3, METK4; Bacillus subtilis subsp. subtilis str. 168 metK]
   note: natural substrates
   ids: KEGG R00138; MetaCyc TRIPHOSPHATASE-RXN; SABIO-RK 707; BRENDA BR22766
4. chloride + O2 = chlorite
   enzyme: chlorite O2-lyase (EC 1.13.11.49)
   note: natural substrates
   ids: KEGG R05721; MetaCyc 1.13.11.49-RXN; SABIO-RK 5315; BRENDA BR29131
5. UDP-alpha-D-glucose + 2 NAD+ + H2O = UDP-alpha-D-glucuronate + 2 NADH + 2 H+
   enzyme: UDP-glucose 6-dehydrogenase (EC 1.1.1.22) [Homo sapiens UGDH; Mus musculus Ugdh; Escherichia coli K-12 ugd; Arabidopsis thaliana UGD1, UGD2, UGD3, UGD4; Bacillus subtilis subsp. subtilis str. 168 tuaD, ytcA, ywqF]
   note: natural substrates
   ids: KEGG R00286; MetaCyc UGD-RXN; SABIO-RK 784,8582; BRENDA BR29260
6. formaldehyde + NAD+ + H2O = formate + NADH + H+
   enzyme: aminobutyraldehyde dehydrogenase (EC 1.2.1.19) [Homo sapiens ALDH1A1, ALDH9A1, ALDH2; Mus musculus Aldh1a1, Aldh9a1, Aldh2; Escherichia coli K-12 patD, puuC; Arabidopsis thaliana ALDH10A8, ALDH10A9]; glycolaldehyde dehydrogenase (EC 1.2.1.21) [Escherichia coli K-12 aldA]; lactaldehyde dehydrogenase (EC 1.2.1.22) [Escherichia coli K-12 aldA]; succinate-semialdehyde dehydrogenase (NAD+) (EC 1.2.1.24) [Homo sapiens ALDH2, ALDH5A1; Mus musculus Aldh2, Aldh5a1; Escherichia coli K-12 puuC; Arabidopsis thaliana ALDH5F1]; aldehyde dehydrogenase (NAD+) (EC 1.2.1.3) [Homo sapiens ALDH1A1, ALDH1B1, ALDH3A2, ALDH3B2, ALDH7A1, ALDH9A1, ALDH2; Mus musculus Aldh1a1, Aldh1a7, Aldh1b1, Aldh3a2, Aldh3b2, Aldh3b3, Aldh7a1, Aldh9a1, Aldh2; Saccharomyces cerevisiae S288C ALD2, ALD3, HFD1; Arabidopsis thaliana ALDH22A1, ALDH2B4, ALDH2B7, ALDH2C4, ALDH3F1, ALDH3H1, ALDH3I1, ALDH7B4; Bacillus subtilis subsp. subtilis str. 168 ywdH, aldX, dhaS, aldY]; aminomuconate-semialdehyde dehydrogenase (EC 1.2.1.32) [Homo sapiens ALDH8A1; Mus musculus Aldh8a1]; aldehyde dehydrogenase (NADP+) (EC 1.2.1.4) [Saccharomyces cerevisiae S288C ALD5, ALD6; Escherichia coli K-12 aldB]; formaldehyde dehydrogenase (EC 1.2.1.46) [Homo sapiens ALDH9A1, ALDH2; Mus musculus Aldh9a1, Aldh2; Bacillus subtilis subsp. subtilis str. 168 yycR]; aldehyde dehydrogenase [NAD(P)+] (EC 1.2.1.5) [Homo sapiens ALDH3A1, ALDH3B1; Mus musculus Aldh3a1, Aldh3b1; Saccharomyces cerevisiae S288C ALD4]; salicylaldehyde dehydrogenase (EC 1.2.1.65); L-glutamate gamma-semialdehyde dehydrogenase (EC 1.2.1.88) [Homo sapiens ALDH4A1; Mus musculus Aldh4a1; Saccharomyces cerevisiae S288C PUT2; Escherichia coli K-12 putA; Arabidopsis thaliana ALDH12A1; Bacillus subtilis subsp. subtilis str. 168 putC, rocA]
   note: natural substrates
   ids: KEGG R00604; MetaCyc FORMALDEHYDE-DEHYDROGENASE-RXN; SABIO-RK 996; BRENDA BR29406
7. reduced acceptor + chlorate = acceptor + H2O + chlorite
   enzyme: ferredoxin-nitrate reductase (EC 1.7.7.2); chlorate reductase (EC 1.97.1.1)
   note: natural substrates, generic
   ids: KEGG R03575; MetaCyc 1.97.1.1-RXN; BRENDA BR40345,BS402406
8. 2 reduced rubredoxin + NADP+ = 2 oxidized rubredoxin + NADPH + H+
   enzyme: rubredoxin-NAD+ reductase (EC 1.18.1.1); rubredoxin-NAD(P)+ reductase (EC 1.18.1.4)
   note: natural substrates
   ids: KEGG R02002; MetaCyc RUBREDOXIN--NADP+-REDUCTASE-RXN; SABIO-RK 2040; BRENDA BR40365
9. reduced rubredoxin + superoxide + H+ = rubredoxin + H2O2
   enzyme: superoxide reductase (EC 1.15.1.2)
   note: natural substrates
   ids: BRENDA BS258007
10. 4 Fe(II) + 4 H+ + O2 = 4 Fe(III) + 2 H2O
   enzyme: ferroxidase (EC 1.16.3.1) [Homo sapiens CP, FXN, FTH1, FTMT, HEPH, HEPHL1; Mus musculus Cp, Fxn, Fth1, Ftmt, Heph, Hephl1; Saccharomyces cerevisiae S288C FET3, YFH1; Escherichia coli K-12 bfr; Arabidopsis thaliana FH, FER1, FER2, FER3, FER4]; manganese oxidase (EC 1.16.3.3); cuproxidase (EC 1.16.3.4) [Homo sapiens CP; Mus musculus Cp; Saccharomyces cerevisiae S288C FET3; Escherichia coli K-12 cueO]
   note: natural substrates
   ids: KEGG R00078; MetaCyc RXN0-1483; SABIO-RK 665; BRENDA BR40373
11. 2 superoxide + 2 H+ = O2 + H2O2
   enzyme: superoxide dismutase (EC 1.15.1.1) [Homo sapiens CYGB, SOD1, SOD3, SOD2; Mus musculus Cygb, Sod1, Sod3, Sod2; Saccharomyces cerevisiae S288C SOD1, SOD2; Escherichia coli K-12 sodC, sodB, sodA; Arabidopsis thaliana CSD1, CSD2, CSD3, FSD1, FSD2, FSD3, MSD1, MSD2; Bacillus subtilis subsp. subtilis str. 168 sodF, sodA]; nitrite reductase (NO-forming) (EC 1.7.2.1)
   note: natural substrates
   ids: KEGG R00275; MetaCyc SUPEROX-DISMUT-RXN; BRENDA BR40380
12. an alkanesulfonate + FMNH2 + O2 = an aldehyde + FMN + sulfite + H2O
   enzyme: alkanesulfonate monooxygenase (EC 1.14.14.5) [Escherichia coli K-12 ssuD; Bacillus subtilis subsp. subtilis str. 168 ssuD]
   note: natural substrates, generic
   ids: KEGG R07210; MetaCyc RXN0-280; BRENDA BR40409
13. thiosulfate + cyanide = sulfite + thiocyanate + H+
   enzyme: thiosulfate sulfurtransferase (EC 2.8.1.1) [Homo sapiens TST; Mus musculus Tst; Saccharomyces cerevisiae S288C RDL2; Escherichia coli K-12 glpE, pspE, ygaP, ynjE; Arabidopsis thaliana STR16, STR18, STR1, STR2]; 3-mercaptopyruvate sulfurtransferase (EC 2.8.1.2) [Homo sapiens MPST; Mus musculus Mpst; Saccharomyces cerevisiae S288C TUM1; Escherichia coli K-12 sseA; Arabidopsis thaliana STR1, STR2]; thiosulfate-thiol sulfurtransferase (EC 2.8.1.3) [Homo sapiens TSTD1]
   note: natural substrates
   ids: KEGG R01931; MetaCyc THIOSULFATE-SULFURTRANSFERASE-RXN; SABIO-RK 7692; BRENDA BR48099
14. 2 thiosulfate + 6-decylubiquinone + 2 H+ = tetrathionate + 6-decylubiquinol
   enzyme: thiosulfate dehydrogenase (quinone) (EC 1.8.5.2)
   note: natural substrates
   ids: KEGG R07177; BRENDA BR48503
15. (S)-2-haloacid + H2O = (R)-2-hydroxyacid + halide
   enzyme: 2-haloacid dehalogenase (configuration-inverting) (EC 3.8.1.10); (S)-2-haloacid dehalogenase (EC 3.8.1.2)
   note: natural substrates
   ids: KEGG R03830; MetaCyc 2-HALOACID-DEHALOGENASE-RXN; BRENDA BR48307
16. (S)-R-CHOH-R' + NAD+ = R-CO-R' + NADH + H+
   enzyme: alcohol dehydrogenase (EC 1.1.1.1) [Homo sapiens ADH1A, ADH1B, ADH1C, ADH6, ADH7, ADH5; Mus musculus Adh1, Adh7, Adh5; Saccharomyces cerevisiae S288C ADH1, ADH2, ADH3, ADH4, ADH5, SFA1; Escherichia coli K-12 yiaY, adhE, adhP, eutG, frmA; Arabidopsis thaliana ADH1, At1g22430, At1g22440, At1g32780, At1g64710, At4g22110, At5g24760, At5g42250, ADH2]; (S)-specific secondary alcohol dehydrogenase (EC 1.1.1.B3); (R)-specific secondary alcohol dehydrogenase (NADH) (EC 1.1.1.B4)
   note: general reaction; natural substrates
   ids: KEGG R00624; MetaCyc RXN-12448; BRENDA BR49001,BR49028
17. 2-hydroxyethylphosphonate + O2 = methylphosphonate + HCO3-
   enzyme: methylphosphonate synthase (EC 1.13.11.73)
   note: natural substrates
   ids: MetaCyc RXN-13856; BRENDA BR50256
18. an aldopyranose + NADP+ = an aldono-1,5-lactone + NADPH + H+
   enzyme: aldose 1-dehydrogenase [NAD(P)+] (EC 1.1.1.359)
   note: natural substrates
   ids: MetaCyc RXN-14233; BRENDA BR50387
19. an (R)-secondary-alkyl sulfate + H2O = an (S)-secondary-alcohol + sulfate
   enzyme: (R)-specific secondary-alkylsulfatase (type III) (EC 3.1.6.19); linear primary-alkylsulfatase (EC 3.1.6.21) [Escherichia coli K-12 yjcS]
   note: natural substrates, generic
   ids: MetaCyc RXN-14340; BRENDA BR50445
20. XTP + H2O = XMP + diphosphate
   enzyme: XTP/dITP diphosphatase (EC 3.6.1.66) [Homo sapiens ITPA; Mus musculus Itpa; Saccharomyces cerevisiae S288C HAM1; Escherichia coli K-12 rdgB; Arabidopsis thaliana At4g13720; Bacillus subtilis subsp. subtilis str. 168 ysnA]; nucleotide diphosphatase (EC 3.6.1.9) [Homo sapiens ASMTL, ENPP1, ENPP3, NUDT15; Mus musculus Enpp1, Enpp3, Nudt15; Saccharomyces cerevisiae S288C NPP1, NPP2, YOR111W; Escherichia coli K-12 yhdE, nudI; Bacillus subtilis subsp. subtilis str. 168 maf]
   note: natural substrates
   ids: KEGG R02720; MetaCyc RXN0-1603; SABIO-RK 357; BRENDA BR50710
21. a phenyl acetate + H2O = a phenol + acetate
   enzyme:  (EC 3.7.1); carboxylesterase (EC 3.1.1.1) [Homo sapiens CES1, CES2, CES3, CES5A, OVCA2; Mus musculus Ces1c, Ces1d, Ces1e, Ces1f, Ces1, Ces3a, Ces3b, Ces5a, Ovca2; Escherichia coli K-12 frsA; Arabidopsis thaliana CXE11, CXE12, CXE13, CXE16, CXE17, CXE18, CXE1, CXE20, CXE2, CXE3, CXE4, CXE5; Bacillus subtilis subsp. subtilis str. 168 est, nap, ybfK]; arylesterase (EC 3.1.1.2) [Homo sapiens PON1, PON2, PON3; Mus musculus Pon1, Pon2, Pon3; Escherichia coli K-12 tesA]; acetylsalicylate deacetylase (EC 3.1.1.55); acetylesterase (EC 3.1.1.6) [Homo sapiens AADAC, ABHD2, CEL; Mus musculus Aadac, Abhd2, Cel]; feruloyl esterase (EC 3.1.1.73); cholinesterase (EC 3.1.1.8) [Homo sapiens BCHE; Mus musculus Bche]; aryldialkylphosphatase (EC 3.1.8.1) [Homo sapiens PON1, PON3; Mus musculus Pon1, Pon3]; diisopropyl-fluorophosphatase (EC 3.1.8.2)
   note: general reaction (see R01241 and R06893); natural substrates
   ids: KEGG R01241,R07342; MetaCyc ARYLESTERASE-RXN,RXN-20737,RXN-20743; SABIO-RK 8458; BRENDA BR6352,BS36027,BS363988
22. ATP + benzoate + CoA = AMP + diphosphate + benzoyl-CoA
   enzyme: medium-chain acyl-CoA ligase (EC 6.2.1.2) [Homo sapiens ACSM2A, ACSM2B, ACSF2, ACSL3, ACSL6, ACSM1, ACSM3, ACSM4, ACSM5, ACSM6; Mus musculus Acsf2, Acsl3, Acsl6, Acsm1, Acsm2, Acsm3, Acsm4, Acsm5; Arabidopsis thaliana AAE11, AAE7]; benzoate-CoA ligase (EC 6.2.1.25) [Homo sapiens ACSM2A, ACSM2B, ACSM1; Mus musculus Acsm1, Acsm2; Arabidopsis thaliana AAE20]; anthranilate-CoA ligase (EC 6.2.1.32); 4-chlorobenzoate-CoA ligase (EC 6.2.1.33)
   note: natural substrates
   ids: KEGG R01422; MetaCyc BENZOATE--COA-LIGASE-RXN; SABIO-RK 1609; BRENDA BR77
23. dextrans + H2O = beta-D-glucose
   enzyme: glucan 1,6-alpha-glucosidase (EC 3.2.1.70); branched-dextran exo-1,2-alpha-glucosidase (EC 3.2.1.115); sucrose alpha-glucosidase (EC 3.2.1.48) [Homo sapiens SI; Mus musculus Sis]
   note: natural substrates, polymer
   ids: MetaCyc 3.2.1.115-RXN,3.2.1.70-RXN; BRENDA BS140073,BS361112,BS381791
24. ITP + H2O = IMP + diphosphate
   enzyme: XTP/dITP diphosphatase (EC 3.6.1.66) [Homo sapiens ITPA; Mus musculus Itpa; Saccharomyces cerevisiae S288C HAM1; Escherichia coli K-12 rdgB; Arabidopsis thaliana At4g13720; Bacillus subtilis subsp. subtilis str. 168 ysnA]; ATP diphosphatase (EC 3.6.1.8) [Escherichia coli K-12 mazG]; nucleotide diphosphatase (EC 3.6.1.9) [Homo sapiens ASMTL, ENPP1, ENPP3, NUDT15; Mus musculus Enpp1, Enpp3, Nudt15; Saccharomyces cerevisiae S288C NPP1, NPP2, YOR111W; Escherichia coli K-12 yhdE, nudI; Bacillus subtilis subsp. subtilis str. 168 maf]
   note: natural substrates
   ids: KEGG R00720; MetaCyc RXN0-6382; SABIO-RK 297; BRENDA BS141249
25. ITP + ADP = IDP + ATP
   enzyme: nucleoside-diphosphate kinase (EC 2.7.4.6) [Homo sapiens CMPK2, AK1, AK4, AK5, AK7, AK8, AK9, CMPK1, NME6, NME1, NME2, NME3; Mus musculus Cmpk2, Ak1, Ak4, Ak5, Ak7, Ak8, Ak9, Cmpk1, Nme6, Nme1, Nme2, Nme3; Saccharomyces cerevisiae S288C YNK1; Escherichia coli K-12 ndk; Arabidopsis thaliana NDK1, NDPK2, NDPK3, NDK4, At1g17410; Bacillus subtilis subsp. subtilis str. 168 ndk]
   note: natural substrates
   ids: KEGG R00722; MetaCyc RXN-14120; BRENDA BS358256
26. UDPglucose + D-fructose = UDP + sucrose
   enzyme: sucrose synthase (EC 2.4.1.13) [Arabidopsis thaliana SUS1, SUS2, SUS3, SUS4, SUS5, SUS6]; sucrose-phosphate synthase (EC 2.4.1.14) [Arabidopsis thaliana SPS1, SPS2, SPS3, SPS4]
   note: natural substrates
   ids: KEGG R00806,R06036; MetaCyc SUCROSE-SYNTHASE-RXN; SABIO-RK 590,8404; BRENDA BS322050
27. H2O2 + reduced thioredoxin = H2O + oxidized thioredoxin
   enzyme: peroxiredoxin (EC 1.11.1.15); prostamide/prostaglandin F2alpha synthase (EC 1.11.1.20) [Homo sapiens PRXL2B; Mus musculus Prxl2b]; thioredoxin-dependent peroxiredoxin (EC 1.11.1.24) [Homo sapiens GPX5, PRDX1, PRDX2, PRDX3, PRDX4, PRDX5; Mus musculus Gpx5, Prdx1, Prdx2, Prdx3, Prdx4, Prdx5; Saccharomyces cerevisiae S288C AHP1, DOT5, GPX1, GPX2, HYR1, TSA1, TSA2; Escherichia coli K-12 bcp, btuE, tpx; Arabidopsis thaliana BAS1, At5g06290, PRXQ, PER1; Bacillus subtilis subsp. subtilis str. 168 ygaF, tpx]; glutaredoxin-dependent peroxiredoxin (EC 1.11.1.25) [Saccharomyces cerevisiae S288C PRX1; Arabidopsis thaliana PRXIIA, PRXIIB, PRXIIC, PRXIID, PRXIIE, PRXIIF]; peroxidase (EC 1.11.1.7) [Homo sapiens EPX, LPO; Mus musculus Epx, Lpo; Arabidopsis thaliana PER10, PER11, PER12, PER13, PER14, PER15, PER16, PER17, PER18, PER19, PER1, PER20]
   note: This reaction describes the activity of |FRAME: EC-1.11.1.24| that belong to the |FRAME: 2-Cys-Peroxiredoxins "2-Cys peroxiredoxin"| subgroup on |FRAME: HYDROGEN-PEROXIDE|.; This reaction describes the activity of |FRAME: EC-1.11.1.24| that belong to the |FRAME: 1-Cys-Peroxiredoxins "1-Cys peroxiredoxin"| subgroup on |FRAME: HYDROGEN-PEROXIDE|.; natural substrates
   ids: MetaCyc RXN-22620,RXN0-267; SABIO-RK 11213; BRENDA BS373387
28. S-adenosyl-L-methionine + 3-demethylubiquinol-10 = S-adenosyl-L-homocysteine + ubiquinol-10 + H+
   enzyme: 3-demethylubiquinol 3-O-methyltransferase (EC 2.1.1.64) [Homo sapiens COQ3; Mus musculus Coq3; Saccharomyces cerevisiae S288C COQ3; Escherichia coli K-12 ubiG; Arabidopsis thaliana COQ3]
   note: natural substrates
   ids: MetaCyc RXN-9237; BRENDA BS407325
29. S-adenosyl-L-methionine + 3-demethylubiquinol-9 = S-adenosyl-L-homocysteine + ubiquinol-9
   enzyme: 3-demethylubiquinol 3-O-methyltransferase (EC 2.1.1.64) [Homo sapiens COQ3; Mus musculus Coq3; Saccharomyces cerevisiae S288C COQ3; Escherichia coli K-12 ubiG; Arabidopsis thaliana COQ3]
   note: natural substrates
   ids: MetaCyc 2.1.1.64-RXN; BRENDA BS407328
30. S-adenosyl-L-methionine + 3-demethylubiquinol-n = S-adenosyl-L-homocysteine + ubiquinol-n
   enzyme: 3-demethylubiquinol 3-O-methyltransferase (EC 2.1.1.64) [Homo sapiens COQ3; Mus musculus Coq3; Saccharomyces cerevisiae S288C COQ3; Escherichia coli K-12 ubiG; Arabidopsis thaliana COQ3]
   note: natural substrates
   ids: MetaCyc RXN-11758; BRENDA BR43907
31. arsenate + reduced glutaredoxin = arsenite + oxidized glutaredoxin
   enzyme: arsenate reductase (glutathione/glutaredoxin) (EC 1.20.4.1) [Escherichia coli K-12 yfjU, arsC; Arabidopsis thaliana CDC25, HAC1]
   note: natural substrates
   ids: BRENDA BS355979
32. IDP + H2O = IMP + phosphate
   enzyme: apyrase (EC 3.6.1.5) [Homo sapiens ENTPD1, ENTPD2, ENTPD3, ENTPD8; Mus musculus Entpd1, Entpd2, Entpd3, Entpd8; Saccharomyces cerevisiae S288C YND1; Arabidopsis thaliana APY1, APY2, APY3, APY4, APY5, APY6, APY7]; nucleoside diphosphate phosphatase (EC 3.6.1.6) [Homo sapiens CANT1, ENTPD4, ENTPD5, ENTPD6; Mus musculus Cant1, Entpd4, Entpd5, Entpd6; Bacillus subtilis subsp. subtilis str. 168 ygaC]; inosine diphosphate phosphatase (EC 3.6.1.64) [Homo sapiens NUDT16; Mus musculus Nudt16]
   note: natural substrates
   ids: KEGG R00961; MetaCyc RXN-14003; BRENDA BR50469
33. diphosphate + H2O = 2 phosphate
   enzyme: inorganic diphosphatase (EC 3.6.1.1) [Homo sapiens PPA2, PPA1, LHPP; Mus musculus Ppa2, Ppa1, Lhpp; Saccharomyces cerevisiae S288C PPA2, IPP1; Escherichia coli K-12 ppa; Arabidopsis thaliana PPA1, PPA2, PPA3, PPA4, PPA5, PPA6, PS2, At1g17710, TTM1, TTM2; Bacillus subtilis subsp. subtilis str. 168 ppaC, ppaX]; undecaprenyl-diphosphate phosphatase (EC 3.6.1.27) [Escherichia coli K-12 pgpB, uppP, ybjG; Bacillus subtilis subsp. subtilis str. 168 bcrC, uppP]; dolichyldiphosphatase (EC 3.6.1.43) [Homo sapiens DOLPP1; Mus musculus Dolpp1; Saccharomyces cerevisiae S288C CAX4]; nucleotide diphosphatase (EC 3.6.1.9) [Homo sapiens ASMTL, ENPP1, ENPP3, NUDT15; Mus musculus Enpp1, Enpp3, Nudt15; Saccharomyces cerevisiae S288C NPP1, NPP2, YOR111W; Escherichia coli K-12 yhdE, nudI; Bacillus subtilis subsp. subtilis str. 168 maf]; adenylylsulfatase (EC 3.6.2.1) [Homo sapiens FHIT; Mus musculus Fhit; Arabidopsis thaliana FHIT, HINT1, HINT3, HINT4]; H+-exporting diphosphatase (EC 7.1.3.1) [Arabidopsis thaliana AVP1, AVPL1, AVPL2]; alkaline phosphatase (EC 3.1.3.1) [Homo sapiens ALPP, ALPI, ALPG, ALPL; Mus musculus Iap, Alpg, Alpl; Saccharomyces cerevisiae S288C PHO8; Escherichia coli K-12 phoA; Bacillus subtilis subsp. subtilis str. 168 phoB, phoA, phoD]; phosphoglycolate phosphatase (EC 3.1.3.18) [Homo sapiens PGP; Mus musculus Pgp; Saccharomyces cerevisiae S288C PHO13; Escherichia coli K-12 gph; Arabidopsis thaliana PGLP1A, PGLP1B, PGLP2]; acid phosphatase (EC 3.1.3.2) [Homo sapiens ACP7, ACP5, ACP1, ACP2, ACP3; Mus musculus Acp7, Acp5, Acp1, Acp2, Acp3; Saccharomyces cerevisiae S288C PHO3, PHO5, PHO11, PHO12, DIA3, LTP1; Escherichia coli K-12 aphA; Arabidopsis thaliana PAP10, PAP11, PAP12, PAP13, PAP15, PAP17, PAP18, PAP19, PAP20, PAP21, PAP22, PAP23]
   note: natural substrates
   ids: KEGG R00004; MetaCyc INORGPYROPHOSPHAT-RXN,TRANS-RXN-370; SABIO-RK 76; BRENDA BR22749
34. 2 CoA + NADP+ = CoA-disulfide + NADPH + H+
   enzyme: CoA-glutathione reductase (EC 1.8.1.10); CoA-disulfide reductase (EC 1.8.1.14); protein-disulfide reductase (glutathione) (EC 1.8.4.2) [Homo sapiens DNAJC10, TXNDC12; Mus musculus Dnajc10, Txndc12]
   note: natural substrates
   ids: KEGG R07175; MetaCyc COA-DISULFIDE-REDUCTASE-NADH-RXN; SABIO-RK 8922; BRENDA BR36973
35. NADH + H+ + H2O2 = NAD+ + 2 H2O
   enzyme: NADH peroxidase (EC 1.11.1.1); L-ascorbate peroxidase (EC 1.11.1.11) [Arabidopsis thaliana APX1, APX2, APX3, APX5, APX6, APXS, APXT]; versatile peroxidase (EC 1.11.1.16); NADPH peroxidase (EC 1.11.1.2) [Homo sapiens TXNRD1; Mus musculus Txnrd1]; NADH-dependent peroxiredoxin (EC 1.11.1.26) [Escherichia coli K-12 ahpC; Bacillus subtilis subsp. subtilis str. 168 ahpC]; cytochrome-c peroxidase (EC 1.11.1.5) [Saccharomyces cerevisiae S288C CCP1]; catalase (EC 1.11.1.6) [Homo sapiens CAT; Mus musculus Cat; Saccharomyces cerevisiae S288C CTA1, CTT1; Escherichia coli K-12 katE; Arabidopsis thaliana CAT1, CAT2, CAT3; Bacillus subtilis subsp. subtilis str. 168 katA, katE, katX, ydbD]; peroxidase (EC 1.11.1.7) [Homo sapiens EPX, LPO; Mus musculus Epx, Lpo; Arabidopsis thaliana PER10, PER11, PER12, PER13, PER14, PER15, PER16, PER17, PER18, PER19, PER1, PER20]; nitric oxide dioxygenase (EC 1.14.12.17) [Saccharomyces cerevisiae S288C YHB1; Escherichia coli K-12 hmp; Bacillus subtilis subsp. subtilis str. 168 hmp]; phenol 2-monooxygenase (NADPH) (EC 1.14.13.7); ferroxidase (EC 1.16.3.1) [Homo sapiens CP, FXN, FTH1, FTMT, HEPH, HEPHL1; Mus musculus Cp, Fxn, Fth1, Ftmt, Heph, Hephl1; Saccharomyces cerevisiae S288C FET3, YFH1; Escherichia coli K-12 bfr; Arabidopsis thaliana FH, FER1, FER2, FER3, FER4]; dihydroorotate dehydrogenase (fumarate) (EC 1.3.98.1) [Saccharomyces cerevisiae S288C URA1]; NAD(P)H oxidase (H2O-forming) (EC 1.6.3.2); NADH oxidase (H2O2-forming) (EC 1.6.3.3); NADH oxidase (H2O-forming) (EC 1.6.3.4); NADH dehydrogenase (EC 1.6.99.3)
   note: natural substrates
   ids: KEGG R00090; MetaCyc NADH-PEROXIDASE-RXN,RXN-14690_WOP,RXN-14692; SABIO-RK 334,369; BRENDA BR37058,BR50614
36. 2 H2O2 = O2 + 2 H2O
   enzyme: no enzyme assigned; chloride peroxidase (EC 1.11.1.10); catalase-peroxidase (EC 1.11.1.21) [Escherichia coli K-12 katG]; catalase (EC 1.11.1.6) [Homo sapiens CAT; Mus musculus Cat; Saccharomyces cerevisiae S288C CTA1, CTT1; Escherichia coli K-12 katE; Arabidopsis thaliana CAT1, CAT2, CAT3; Bacillus subtilis subsp. subtilis str. 168 katA, katE, katX, ydbD]; tyrosinase (EC 1.14.18.1) [Homo sapiens TYR; Mus musculus Tyr]
   note: natural substrates
   ids: KEGG R00009; MetaCyc CATAL-RXN,TRANS-RXN0-474; SABIO-RK 373; BRENDA BR40494
37. NADPH + H+ + H2O2 = NADP+ + 2 H2O
   enzyme: NADH peroxidase (EC 1.11.1.1); L-ascorbate peroxidase (EC 1.11.1.11) [Arabidopsis thaliana APX1, APX2, APX3, APX5, APX6, APXS, APXT]; NADPH peroxidase (EC 1.11.1.2) [Homo sapiens TXNRD1; Mus musculus Txnrd1]; thioredoxin-dependent peroxiredoxin (EC 1.11.1.24) [Homo sapiens GPX5, PRDX1, PRDX2, PRDX3, PRDX4, PRDX5; Mus musculus Gpx5, Prdx1, Prdx2, Prdx3, Prdx4, Prdx5; Saccharomyces cerevisiae S288C AHP1, DOT5, GPX1, GPX2, HYR1, TSA1, TSA2; Escherichia coli K-12 bcp, btuE, tpx; Arabidopsis thaliana BAS1, At5g06290, PRXQ, PER1; Bacillus subtilis subsp. subtilis str. 168 ygaF, tpx]; glutathione-dependent peroxiredoxin (EC 1.11.1.27) [Homo sapiens CP, PRDX6; Mus musculus Cp, Prdx6; Saccharomyces cerevisiae S288C PRX1]; cytochrome-c peroxidase (EC 1.11.1.5) [Saccharomyces cerevisiae S288C CCP1]; catalase (EC 1.11.1.6) [Homo sapiens CAT; Mus musculus Cat; Saccharomyces cerevisiae S288C CTA1, CTT1; Escherichia coli K-12 katE; Arabidopsis thaliana CAT1, CAT2, CAT3; Bacillus subtilis subsp. subtilis str. 168 katA, katE, katX, ydbD]; peroxidase (EC 1.11.1.7) [Homo sapiens EPX, LPO; Mus musculus Epx, Lpo; Arabidopsis thaliana PER10, PER11, PER12, PER13, PER14, PER15, PER16, PER17, PER18, PER19, PER1, PER20]; NAD(P)H oxidase (H2O-forming) (EC 1.6.3.2)
   note: natural substrates
   ids: KEGG R00113; MetaCyc NADPH-PEROXIDASE-RXN,RXN-14690; SABIO-RK 10955; BRENDA BR40496,BR50612
38. NADH + H+ + O2 = NAD+ + H2O2
   enzyme: F-actin monooxygenase (EC 1.14.13.225) [Homo sapiens MICAL1, MICAL2, MICAL3; Mus musculus Mical1, Mical2, Mical3]; xanthine oxidase (EC 1.17.3.2) [Homo sapiens XDH; Mus musculus Xdh]; acrylyl-CoA reductase (NADH) (EC 1.3.1.95); NAD(P)H oxidase (H2O2-forming) (EC 1.6.3.1) [Homo sapiens DUOX1, DUOX2, FMO5, MICAL1, NOX4; Mus musculus Duox1, Fmo5, Mical1, Nox4]; NADH oxidase (H2O2-forming) (EC 1.6.3.3); NADH dehydrogenase (EC 1.6.99.3); dihydrolipoyl dehydrogenase (EC 1.8.1.4) [Homo sapiens DLD; Mus musculus Dld; Saccharomyces cerevisiae S288C LPD1; Escherichia coli K-12 lpdA; Arabidopsis thaliana LPD1, LPD2; Bacillus subtilis subsp. subtilis str. 168 pdhD, bfmBC, acoL]; catalase (EC 1.11.1.6) [Homo sapiens CAT; Mus musculus Cat; Saccharomyces cerevisiae S288C CTA1, CTT1; Escherichia coli K-12 katE; Arabidopsis thaliana CAT1, CAT2, CAT3; Bacillus subtilis subsp. subtilis str. 168 katA, katE, katX, ydbD]; myeloperoxidase (EC 1.11.2.2) [Homo sapiens MPO; Mus musculus Mpo]
   note: natural substrates
   ids: KEGG R07171; MetaCyc RXN-10745_WOP,RXN-14691; SABIO-RK 9073; BRENDA BR47379_WOP
39. NAD+ + 2 CoA <=> CoA-disulfide + NADH + H+
   enzyme: CoA-disulfide reductase (EC 1.8.1.14); protein-disulfide reductase (EC 1.8.1.8) [Homo sapiens NXN; Mus musculus Nxn; Escherichia coli K-12 dsbD, trxC; Arabidopsis thaliana At1g60420, At4g31240];  (EC 1.8.1.M1); no enzyme assigned
   note: NADP+ (see R07175); natural substrates
   ids: KEGG R00091; MetaCyc RXN-16679; SABIO-RK 673; BRENDA BS260110
Gene names in square brackets are Swiss-Prot proteins with that EC number.